# HrcA - Chlorobiales

Organism: Chlorobiales
Source: RegPrecise 3
Regulator type: Transcription factor
Regulation mode: repressor
Genomes: Chlorobium limicola DSM 245 (2 genes); Chlorobium phaeobacteroides DSM 266 (2 genes); Prosthecochloris vibrioformis DSM 265 (2 genes); Prosthecochloris aestuarii DSM 271 (2 genes); Pelodictyon luteolum DSM 273 (2 genes); Pelodictyon phaeoclathratiforme BU-1 (2 genes); Chlorobium phaeobacteroides BS1 (2 genes); Chlorobium chlorochromatii CaD3 (2 genes); Chlorobaculum parvum NCIB 8327 (2 genes); Chloroherpeton thalassium ATCC 35110 (2 genes)
Most common sites: TTAGCACTCTATTAAGGAGAGTGCTAA, TTAGCACTCTTGTCCATTGAGTGCTAA, TTAGCACTCTTCCGTTGAGAGTGCTAA, TTAGCACTCATCGTTTCCGAGTGCTAA, TTAGCACTCAACAAAAGAGAGTGCTAA, TTAGCACTCGGCGTTGTTGAGTGCTAA

Regulated gene orthologs, most conserved first:
- groS (Heat shock protein 60 family co-chaperone GroES): 10 of 10 genomes (Clim_0497, Cpha266_1937, Cvib_0585, Paes_0679, Plut_0541, Ppha_0833, Cphamn1_0782, Cag_1305, Cpar_1367, Ctha_1617)
- groL (Heat shock protein 60 family chaperone GroEL): 10 of 10 genomes (Clim_0498, Cpha266_1936, Cvib_0586, Paes_0680, Plut_0542, Ppha_0834, Cphamn1_0783, Cag_1306, Cpar_1366, Ctha_1618)

Biological process: Heat shock response
Effector: Heat shock
Regulator family: HrcA
